A compound

Properties
- Formula: C5H11NO3Se
- Exact mass: 212.9904
- Mol weight: 212.12

Reactions
- L-Selenomethionine <=> this compound (R04775)

Name of this compound: Selenomethionine Se-oxide
KEGG compound C05708

Cross-references
- PubChem: 8015
- ChEBI: 28434
- PDB-CCD: MSO[PDBj]
- J-GLOBAL: J2.377.670G
